# The Ca2+ Channel-forming Drug, Digitoxin (Digitoxin) Family (TC 1.D.19)

Transporter Classification Database family. Class 1: Channels/Pores; subclass 1.D: Non-Ribosomally Synthesized Channels.

I.D.19 The Ca2+ Channel-forming Drug, Digitoxin (Digitoxin) Family

Heart failure drug digitoxin has been shown to induce calcium uptake into cells by forming transmembrane calcium channels (Arispe et al., 2008). Digitoxin and other cardiac glycosides are important, centuries-old drugs for treating congestive heart failure. Calcium is known to potentiate the toxicity of these drugs. Multimers of digitoxin are able to form calcium channels in pure planar phospholipid bilayers. These digitoxin channels are blocked by Al3+ and La3+ but not by Mg2+ or the classical l-type calcium channel blocker, nitrendipine. In bilayers, lipids affect the kinetics of the digitoxin channel activity, but not the cation selectivity. Antibodies against digitoxin neutralize digitoxin channels in both cells and bilayers. These digitoxin calcium channels may be part of the mechanism by which digitoxin and other active cardiac glycosides, such as digoxin, exert system-wide actions at and above the therapeutic concentration range.

The reactions catalyzed by digitoxin channels are:

Ca2+ (out) ⇌ Ca2+ (in)

cation (out) ⇌ cation (in)